Fktn (MGI:MGI:2179507)
Organism: Mus musculus
Type: Gene Ontology causal activity model

Other statements:
- Fktn (located in Golgi apparatus) [direct assay: PMID 12471058]